Equation: 3-amino-2-oxopropyl phosphate + 1-deoxy-D-xylulose 5-phosphate = pyridoxine 5'-phosphate + phosphate + 2 H2O + H(+)
Participants:
- 3-amino-2-oxopropyl phosphate [3-ammonio-2-oxopropyl phosphate(1−)]: CHEBI:57279; formula C3H7NO5P, charge -1; SMILES [NH3+]CC(=O)COP(=O)([O-])[O-]
- 1-deoxy-D-xylulose 5-phosphate [1-deoxy-D-xylulose 5-phosphate(2−)]: CHEBI:57792; formula C5H9O7P, charge -2; SMILES CC(=O)[C@@H](O)[C@H](O)COP(=O)([O-])[O-]
- pyridoxine 5'-phosphate [pyridoxine 5'-phosphate(2−)]: CHEBI:58589; formula C8H10NO6P, charge -2; SMILES Cc1ncc(COP(=O)([O-])[O-])c(CO)c1O
- phosphate [hydrogenphosphate]: CHEBI:43474; formula HO4P, charge -2; SMILES O=P([O-])([O-])O
- H(+) [hydron]: CHEBI:15378; formula H, charge 1; SMILES [H+]
- 2 x H2O [water]: CHEBI:15377; formula H2O, charge 0; SMILES O
Reaction SMILES (left to right): [NH3+]CC(=O)COP(=O)([O-])[O-].CC(=O)[C@@H](O)[C@H](O)COP(=O)([O-])[O-]>>CC1=C(O)C(CO)=C(COP(=O)([O-])[O-])C=N1.O=P([O-])([O-])O.[H]O[H].[H]O[H].[H+]
Status: approved, chemically balanced.

Enzymes curated in Swiss-Prot (259 proteins, 259 organisms):
- Escherichia coli (strain K12): pdxJ (P0A794; experimental; PMID:10225425)
- Acaryochloris marina (strain MBIC 11017): pdxJ (B0C977; by sequence model)
- Acidithiobacillus ferrooxidans (strain ATCC 23270 / DSM 14882 / CIP 104768 / NCIMB 8455) (Ferrobacillus ferrooxidans (strain ATCC 23270)): pdxJ (B7J9K4; by sequence model)
- Acidithiobacillus ferrooxidans (strain ATCC 53993 / BNL-5-31) (Leptospirillum ferrooxidans (ATCC 53993)): pdxJ (B5EQL6; by sequence model)
- Acinetobacter baylyi (strain ATCC 33305 / BD413 / ADP1): pdxJ (Q3V7G6; by sequence model)
- Agrobacterium fabrum (strain C58 / ATCC 33970) (Agrobacterium tumefaciens (strain C58)): pdxJ (Q8UDU5; by sequence model)
- Akkermansia muciniphila (strain ATCC BAA-835 / DSM 22959 / JCM 33894 / BCRC 81048 / CCUG 64013 / CIP 107961 / Muc): pdxJ (B2URE7; by sequence model)
- Albidiferax ferrireducens (strain ATCC BAA-621 / DSM 15236 / T118) (Rhodoferax ferrireducens): pdxJ (Q21XM2; by sequence model)
- Alcanivorax borkumensis (strain ATCC 700651 / DSM 11573 / NCIMB 13689 / SK2): pdxJ (Q0VP22; by sequence model)
- Aliarcobacter butzleri (strain RM4018) (Arcobacter butzleri): pdxJ (A8ESJ1; by sequence model)
- Aliivibrio fischeri (strain ATCC 700601 / ES114) (Vibrio fischeri): pdxJ (Q5E317; by sequence model)
- Anaplasma marginale (strain St. Maries): pdxJ (Q3V7J9; by sequence model)
- Anaplasma phagocytophilum (strain HZ): pdxJ (Q2GJT4; by sequence model)
- Aquifex aeolicus (strain VF5): pdxJ (O67417; by sequence model)
- Aquifex pyrophilus: pdxJ (P46212; by sequence model)
- Aromatoleum aromaticum (strain DSM 19018 / LMG 30748 / EbN1) (Azoarcus sp. (strain EbN1)): pdxJ (Q5P083; by sequence model)
- Azoarcus olearius: pdxJ (A1K607; by sequence model)
- Azotobacter vinelandii (strain DJ / ATCC BAA-1303): pdxJ (C1DQS7; by sequence model)
- Bacteroides fragilis (strain ATCC 25285 / DSM 2151 / CCUG 4856 / JCM 11019 / LMG 10263 / NCTC 9343 / Onslow / VPI 2553 / EN-2): pdxJ (Q5L912; by sequence model)
- Bacteroides fragilis (strain YCH46): pdxJ (Q3V814; by sequence model)
- Bacteroides thetaiotaomicron (strain ATCC 29148 / DSM 2079 / JCM 5827 / CCUG 10774 / NCTC 10582 / VPI-5482 / E50): pdxJ (Q8A0V3; by sequence model)
- Bdellovibrio bacteriovorus (strain ATCC 15356 / DSM 50701 / NCIMB 9529 / HD100): pdxJ (Q3V7R4; by sequence model)
- Blochmanniella floridana: pdxJ (Q7VRR1; by sequence model)
- Blochmanniella pennsylvanica (strain BPEN): pdxJ (Q492D2; by sequence model)
- Bordetella avium (strain 197N): pdxJ (Q2KXM4; by sequence model)
- Bordetella bronchiseptica (strain ATCC BAA-588 / NCTC 13252 / RB50) (Alcaligenes bronchisepticus): pdxJ (Q7WH63; by sequence model)
- Bordetella parapertussis (strain 12822 / ATCC BAA-587 / NCTC 13253): pdxJ (Q7W9J7; by sequence model)
- Bordetella pertussis (strain Tohama I / ATCC BAA-589 / NCTC 13251): pdxJ (Q7VWW0; by sequence model)
- Bordetella petrii (strain ATCC BAA-461 / DSM 12804 / CCUG 43448 / CIP 107267 / Se-1111R): pdxJ (A9IUY4; by sequence model)
- Bradyrhizobium diazoefficiens (strain JCM 10833 / BCRC 13528 / IAM 13628 / NBRC 14792 / USDA 110): pdxJ (O69158; by sequence model)
- Bradyrhizobium sp. (strain ORS 278): pdxJ (A4YWD1; by sequence model)
- Brucella abortus (strain 2308): pdxJ (Q2YQM7; by sequence model)
- Brucella abortus (strain S19): pdxJ (B2S6L0; by sequence model)
- Brucella abortus biovar 1 (strain 9-941): pdxJ (Q57CC2; by sequence model)
- Brucella anthropi (strain ATCC 49188 / DSM 6882 / CCUG 24695 / JCM 21032 / LMG 3331 / NBRC 15819 / NCTC 12168 / Alc 37) (Ochrobactrum anthropi): pdxJ (A6WZX2; by sequence model)
- Brucella canis (strain ATCC 23365 / NCTC 10854 / RM-666): pdxJ (A9M642; by sequence model)
- Brucella melitensis biotype 1 (strain ATCC 23456 / CCUG 17765 / NCTC 10094 / 16M): pdxJ (Q8YI24; by sequence model)
- Brucella melitensis biotype 2 (strain ATCC 23457): pdxJ (C0RE25; by sequence model)
- Brucella ovis (strain ATCC 25840 / 63/290 / NCTC 10512): pdxJ (A5VRD3; by sequence model)
- Brucella suis (strain ATCC 23445 / NCTC 10510): pdxJ (B0CHH2; by sequence model)
- Brucella suis biovar 1 (strain 1330): pdxJ (Q8FZT6; by sequence model)
- Burkholderia lata (strain ATCC 17760 / DSM 23089 / LMG 22485 / NCIMB 9086 / R18194 / 383): pdxJ (Q39I70; by sequence model)
- Burkholderia mallei (strain ATCC 23344): pdxJ (Q3V7M2; by sequence model)
- Burkholderia pseudomallei (strain 1710b): pdxJ (Q3JQ80; by sequence model)
- Burkholderia pseudomallei (strain K96243): pdxJ (Q3V7S9; by sequence model)
- Campylobacter fetus subsp. fetus (strain 82-40): pdxJ (A0RNS2; by sequence model)
- Campylobacter hominis (strain ATCC BAA-381 / DSM 21671 / CCUG 45161 / LMG 19568 / NCTC 13146 / CH001A): pdxJ (A7I3Y5; by sequence model)
- Campylobacter jejuni (strain RM1221): pdxJ (Q5HTM5; by sequence model)
- Campylobacter jejuni subsp. doylei (strain ATCC BAA-1458 / RM4099 / 269.97): pdxJ (A7H2E1; by sequence model)
- Campylobacter jejuni subsp. jejuni serotype O:2 (strain ATCC 700819 / NCTC 11168): pdxJ (Q9PN59; by sequence model)
- Campylobacter jejuni subsp. jejuni serotype O:23/36 (strain 81-176): pdxJ (A1W0M1; by sequence model)
- Campylobacter jejuni subsp. jejuni serotype O:6 (strain 81116 / NCTC 11828): pdxJ (A8FMU3; by sequence model)
- Campylobacter lari (strain RM2100 / D67 / ATCC BAA-1060): pdxJ (B9KCG6; by sequence model)
- Caulobacter sp. (strain K31): pdxJ (B0T3H6; by sequence model)
- Caulobacter vibrioides (strain ATCC 19089 / CIP 103742 / CB 15) (Caulobacter crescentus): pdxJ (Q9A808; by sequence model)
- Caulobacter vibrioides (strain NA1000 / CB15N) (Caulobacter crescentus): pdxJ (B8H623; by sequence model)
- Cereibacter sphaeroides (strain ATCC 17023 / DSM 158 / JCM 6121 / CCUG 31486 / LMG 2827 / NBRC 12203 / NCIMB 8253 / ATH 2.4.1.) (Rhodobacter sphaeroides): pdxJ (Q3J5W4; by sequence model)
- Cereibacter sphaeroides (strain ATCC 17029 / ATH 2.4.9) (Rhodobacter sphaeroides): pdxJ (A3PGF5; by sequence model)
- Chelativorans sp. (strain BNC1): pdxJ (Q11I86; by sequence model)
- Chlorobaculum parvum (strain DSM 263 / NCIMB 8327) (Chlorobium vibrioforme subsp. thiosulfatophilum): pdxJ (B3QQ93; by sequence model)
- Chlorobaculum tepidum (strain ATCC 49652 / DSM 12025 / NBRC 103806 / TLS) (Chlorobium tepidum): pdxJ (Q8KFJ5; by sequence model)
- Chlorobium chlorochromatii (strain CaD3): pdxJ (Q3ATB8; by sequence model)
- Chlorobium luteolum (strain DSM 273 / BCRC 81028 / 2530) (Pelodictyon luteolum): pdxJ (Q3B5P7; by sequence model)
- Chlorobium phaeobacteroides (strain BS1): pdxJ (B3ELU3; by sequence model)
- Chlorobium phaeobacteroides (strain DSM 266 / SMG 266 / 2430): pdxJ (A1BE95; by sequence model)
- Chlorobium phaeovibrioides (strain DSM 265 / 1930) (Prosthecochloris vibrioformis (strain DSM 265)): pdxJ (A4SDF7; by sequence model)
- Chloroherpeton thalassium (strain ATCC 35110 / GB-78): pdxJ (B3QTV1; by sequence model)
- Christiangramia forsetii (strain DSM 17595 / CGMCC 1.15422 / KT0803) (Gramella forsetii): pdxJ (A0LXW0; by sequence model)
- Chromobacterium violaceum (strain ATCC 12472 / DSM 30191 / JCM 1249 / CCUG 213 / NBRC 12614 / NCIMB 9131 / NCTC 9757 / MK): pdxJ (Q7NWC0; by sequence model)
- Citrifermentans bemidjiense (strain ATCC BAA-1014 / DSM 16622 / JCM 12645 / Bem) (Geobacter bemidjiensis): pdxJ (B5EHA6; by sequence model)
- Colwellia psychrerythraea (strain 34H / ATCC BAA-681) (Vibrio psychroerythus): pdxJ (Q47WP8; by sequence model)
- Coxiella burnetii (strain Dugway 5J108-111): pdxJ (A9KFA7; by sequence model)
- Coxiella burnetii (strain RSA 331 / Henzerling II): pdxJ (A9N936; by sequence model)
- Coxiella burnetii (strain RSA 493 / Nine Mile phase I): pdxJ (Q83BL1; by sequence model)
- Crocosphaera subtropica (strain ATCC 51142 / BH68) (Cyanothece sp. (strain ATCC 51142)): pdxJ (B1WY64; by sequence model)
- Cupriavidus metallidurans (strain ATCC 43123 / DSM 2839 / NBRC 102507 / CH34) (Ralstonia metallidurans): pdxJ (Q1LKN4; by sequence model)
- Cupriavidus necator (strain ATCC 17699 / DSM 428 / KCTC 22496 / NCIMB 10442 / H16 / Stanier 337) (Ralstonia eutropha): pdxJ (Q0K8N6; by sequence model)
- Cupriavidus pinatubonensis (strain JMP 134 / LMG 1197) (Cupriavidus necator (strain JMP 134)): pdxJ (Q46Z21; by sequence model)
- Cupriavidus taiwanensis (strain DSM 17343 / BCRC 17206 / CCUG 44338 / CIP 107171 / LMG 19424 / R1) (Ralstonia taiwanensis (strain LMG 19424)): pdxJ (B3R1Z6; by sequence model)
- Cyanothece sp. (strain PCC 7425 / ATCC 29141): pdxJ (B8HKL1; by sequence model)
- Cytophaga hutchinsonii (strain ATCC 33406 / DSM 1761 / CIP 103989 / NBRC 15051 / NCIMB 9469 / D465): pdxJ (Q11PM4; by sequence model)
- Dechloromonas aromatica (strain RCB): pdxJ (Q47EF4; by sequence model)
- Desulfatibacillum aliphaticivorans: pdxJ (B8FJ89; by sequence model)
- Desulforapulum autotrophicum (strain ATCC 43914 / DSM 3382 / VKM B-1955 / HRM2) (Desulfobacterium autotrophicum): pdxJ (C0Q9S7; by sequence model)
- Desulfosudis oleivorans (strain DSM 6200 / JCM 39069 / Hxd3) (Desulfococcus oleovorans): pdxJ (A8ZVC5; by sequence model)
- Ectopseudomonas mendocina (strain ymp) (Pseudomonas mendocina): pdxJ (A4XSC7; by sequence model)
- Ehrlichia canis (strain Jake): pdxJ (Q3YSI5; by sequence model)
- Ehrlichia chaffeensis (strain ATCC CRL-10679 / Arkansas): pdxJ (Q2GG30; by sequence model)
- Ehrlichia ruminantium (strain Gardel): pdxJ (Q5FHH4; by sequence model)
- Ehrlichia ruminantium (strain Welgevonden): pdxJ (Q5HBN7; by sequence model)
- Elusimicrobium minutum (strain Pei191): pdxJ (B2KEC4; by sequence model)
- Escherichia coli O157:H7: pdxJ (P0A795; by sequence model)
- Escherichia coli O6:H1 (strain CFT073 / ATCC 700928 / UPEC): pdxJ (Q8FF18; by sequence model)
- Flavobacterium johnsoniae (strain ATCC 17061 / DSM 2064 / JCM 8514 / BCRC 14874 / CCUG 350202 / NBRC 14942 / NCIMB 11054 / UW101) (Cytophaga johnsonae): pdxJ (A5FJ95; by sequence model)
- Geobacter metallireducens (strain ATCC 53774 / DSM 7210 / GS-15): pdxJ (Q39UG0; by sequence model)
- Geobacter sp. (strain M21): pdxJ (C6E5P6; by sequence model)
- Geobacter sulfurreducens (strain ATCC 51573 / DSM 12127 / PCA): pdxJ (Q3V8C9; by sequence model)
- Geotalea daltonii (strain DSM 22248 / JCM 15807 / FRC-32) (Geobacter daltonii): pdxJ (B9M5K2; by sequence model)
- Geotalea uraniireducens (strain Rf4) (Geobacter uraniireducens): pdxJ (A5G535; by sequence model)
- Gillisella ampelina (strain ATCC BAA-846 / DSM 112012 / S4) (Agrobacterium vitis): pdxJ (B9JXN7; by sequence model)
- Gloeobacter violaceus (strain ATCC 29082 / PCC 7421): pdxJ (Q7NPF2; by sequence model)
- Gloeothece citriformis (strain PCC 7424) (Cyanothece sp. (strain PCC 7424)): pdxJ (B7K7E4; by sequence model)
- Gluconobacter oxydans (strain 621H) (Gluconobacter suboxydans): pdxJ (Q5FNS2; by sequence model)
- Helicobacter acinonychis (strain Sheeba): pdxJ (Q17ZN1; by sequence model)
- Helicobacter hepaticus (strain ATCC 51449 / 3B1): pdxJ (Q7VHV1; by sequence model)
- Helicobacter pylori (strain ATCC 700392 / 26695) (Campylobacter pylori): pdxJ (O26102; by sequence model)
- Helicobacter pylori (strain DSM 105292 / G27): pdxJ (B5Z9L2; by sequence model)
- Helicobacter pylori (strain HPAG1): pdxJ (Q1CR25; by sequence model)
- Helicobacter pylori (strain J99 / ATCC 700824) (Campylobacter pylori J99): pdxJ (Q9ZJ29; by sequence model)
- Helicobacter pylori (strain P12): pdxJ (B6JP91; by sequence model)
- Helicobacter pylori (strain Shi470): pdxJ (B2UVZ8; by sequence model)
- Hydrogenobaculum sp. (strain Y04AAS1): pdxJ (B4U872; by sequence model)
- Hydrogenovibrio crunogenus (strain DSM 25203 / XCL-2) (Thiomicrospira crunogena): pdxJ (Q31HP0; by sequence model)
- Idiomarina loihiensis (strain ATCC BAA-735 / DSM 15497 / L2-TR): pdxJ (Q5R109; by sequence model)
- Jannaschia sp. (strain CCS1): pdxJ (Q28V29; by sequence model)
- Laribacter hongkongensis (strain HLHK9): pdxJ (C1D7L7; by sequence model)
- Legionella pneumophila (strain Corby): pdxJ (A5IFW5; by sequence model)
- Legionella pneumophila (strain Lens): pdxJ (Q3V7F6; by sequence model)
- Legionella pneumophila (strain Paris): pdxJ (Q3V7G1; by sequence model)
- Legionella pneumophila subsp. pneumophila (strain Philadelphia 1 / ATCC 33152 / DSM 7513): pdxJ (Q3V870; by sequence model)
- Leptospira biflexa serovar Patoc (strain Patoc 1 / ATCC 23582 / Paris): pdxJ (B0SJ25; by sequence model)
- Leptospira biflexa serovar Patoc (strain Patoc 1 / Ames): pdxJ (B0SBH6; by sequence model)
- Magnetococcus marinus (strain ATCC BAA-1437 / JCM 17883 / MC-1): pdxJ (A0L8S5; by sequence model)
- Maridesulfovibrio salexigens (strain ATCC 14822 / DSM 2638 / NCIMB 8403 / VKM B-1763) (Desulfovibrio salexigens): pdxJ (C6BV77; by sequence model)
- Mesorhizobium japonicum (strain LMG 29417 / CECT 9101 / MAFF 303099) (Mesorhizobium loti (strain MAFF 303099)): pdxJ (Q98KL6; by sequence model)
- Methylococcus capsulatus (strain ATCC 33009 / NCIMB 11132 / Bath): pdxJ (Q3V8A2; by sequence model)
- Microcystis aeruginosa (strain NIES-843 / IAM M-2473): pdxJ (B3DF93; by sequence model)
- Nautilia profundicola (strain ATCC BAA-1463 / DSM 18972 / AmH): pdxJ (B9LAE4; by sequence model)
- Neisseria gonorrhoeae (strain ATCC 700825 / FA 1090): pdxJ (Q5F6P1; by sequence model)
- Neisseria meningitidis serogroup A / serotype 4A (strain DSM 15465 / Z2491): pdxJ (Q9RQV9; by sequence model)
- Neisseria meningitidis serogroup B (strain ATCC BAA-335 / MC58): pdxJ (Q9K0V9; by sequence model)
- Neisseria meningitidis serogroup C: pdxJ (Q9RML6; by sequence model)
- Neisseria meningitidis serogroup C (strain 053442): pdxJ (A9M276; by sequence model)
- Neisseria meningitidis serogroup C / serotype 2a (strain ATCC 700532 / DSM 15464 / FAM18): pdxJ (A1KVH8; by sequence model)
- Nitratidesulfovibrio vulgaris (strain ATCC 29579 / DSM 644 / CCUG 34227 / NCIMB 8303 / VKM B-1760 / Hildenborough) (Desulfovibrio vulgaris): pdxJ (Q3V891; by sequence model)
- Nitratidesulfovibrio vulgaris (strain DP4) (Desulfovibrio vulgaris): pdxJ (A1VCV9; by sequence model)
- Nitratidesulfovibrio vulgaris (strain DSM 19637 / Miyazaki F) (Desulfovibrio vulgaris): pdxJ (B8DPF1; by sequence model)
- Nitratiruptor sp. (strain SB155-2): pdxJ (A6Q3Y6; by sequence model)
- Nitrobacter winogradskyi (strain ATCC 25391 / DSM 10237 / CIP 104748 / NCIMB 11846 / Nb-255): pdxJ (Q3SRB0; by sequence model)
- Nitrosococcus oceani (strain ATCC 19707 / BCRC 17464 / JCM 30415 / NCIMB 11848 / C-107): pdxJ (Q3JCY8; by sequence model)
- Nitrosomonas europaea (strain ATCC 19718 / CIP 103999 / KCTC 2705 / NBRC 14298): pdxJ (Q82SJ7; by sequence model)
- Nitrosomonas eutropha (strain DSM 101675 / C91 / Nm57): pdxJ (Q0AF72; by sequence model)
- Nitrosospira multiformis (strain ATCC 25196 / NCIMB 11849 / C 71): pdxJ (Q2Y865; by sequence model)
- Nostoc punctiforme (strain ATCC 29133 / PCC 73102): pdxJ (B2J448; by sequence model)
- Nostoc sp. (strain PCC 7120 / SAG 25.82 / UTEX 2576): pdxJ (Q8Z080; by sequence model)
- Oleidesulfovibrio alaskensis (strain ATCC BAA-1058 / DSM 17464 / G20) (Desulfovibrio alaskensis): pdxJ (Q30ZQ6; by sequence model)
- Opitutus terrae (strain DSM 11246 / JCM 15787 / PB90-1): pdxJ (B1ZNA6; by sequence model)
- Parabacteroides distasonis (strain ATCC 8503 / DSM 20701 / CIP 104284 / JCM 5825 / NCTC 11152): pdxJ (A6LC86; by sequence model)
- Parasynechococcus marenigrum (strain WH8102): pdxJ (Q7U7S1; by sequence model)
- Pectobacterium atrosepticum (strain SCRI 1043 / ATCC BAA-672) (Erwinia carotovora subsp. atroseptica): pdxJ (Q3V7N3; by sequence model)
- Pelagibacter ubique (strain HTCC1062): pdxJ (Q4FLS6; by sequence model)
- Pelobacter propionicus (strain DSM 2379 / NBRC 103807 / OttBd1): pdxJ (A1AR94; by sequence model)
- Pelodictyon phaeoclathratiforme (strain DSM 5477 / BU-1): pdxJ (B4SDS5; by sequence model)
- Persephonella marina (strain DSM 14350 / EX-H1): pdxJ (C0QU74; by sequence model)
- Phocaeicola vulgatus (strain ATCC 8482 / DSM 1447 / JCM 5826 / CCUG 4940 / NBRC 14291 / NCTC 11154) (Bacteroides vulgatus): pdxJ (A6KXM3; by sequence model)
- Photobacterium profundum (strain SS9): pdxJ (Q3V7I6; by sequence model)
- Photorhabdus laumondii subsp. laumondii (strain DSM 15139 / CIP 105565 / TT01) (Photorhabdus luminescens subsp. laumondii): pdxJ (Q7N1X8; by sequence model)
- Porphyromonas gingivalis (strain ATCC 33277 / DSM 20709 / CIP 103683 / JCM 12257 / NCTC 11834 / 2561): pdxJ (B2RIJ5; by sequence model)
- Porphyromonas gingivalis (strain ATCC BAA-308 / W83): pdxJ (Q51843; by sequence model)
- Prochlorococcus marinus (strain AS9601): pdxJ (A2BRT6; by sequence model)
- Prochlorococcus marinus (strain MIT 9211): pdxJ (A9BAZ9; by sequence model)
- Prochlorococcus marinus (strain MIT 9215): pdxJ (A8G5H7; by sequence model)
- Prochlorococcus marinus (strain MIT 9303): pdxJ (A2C897; by sequence model)
- Prochlorococcus marinus (strain MIT 9312): pdxJ (Q31AB8; by sequence model)
- Prochlorococcus marinus (strain MIT 9313): pdxJ (Q7V6Q5; by sequence model)
- Prochlorococcus marinus (strain MIT 9515): pdxJ (A2BX94; by sequence model)
- Prochlorococcus marinus (strain NATL1A): pdxJ (A2C3H1; by sequence model)
- Prochlorococcus marinus (strain NATL2A): pdxJ (Q46K45; by sequence model)
- Prochlorococcus marinus (strain SARG / CCMP1375 / SS120): pdxJ (Q7VBK3; by sequence model)
- Prochlorococcus marinus subsp. pastoris (strain CCMP1986 / NIES-2087 / MED4): pdxJ (Q7V0Y7; by sequence model)
- Prosthecochloris aestuarii (strain DSM 271 / SK 413): pdxJ (B4S3G9; by sequence model)
- Pseudoalteromonas translucida (strain TAC 125): pdxJ (Q3IDK9; by sequence model)
- Pseudomonas aeruginosa (strain ATCC 15692 / DSM 22644 / CIP 104116 / JCM 14847 / LMG 12228 / 1C / PRS 101 / PAO1): pdxJ (Q9I5G5; by sequence model)
- Pseudomonas aeruginosa (strain LESB58): pdxJ (B7UYW9; by sequence model)
- Pseudomonas aeruginosa (strain UCBPP-PA14): pdxJ (Q02HS5; by sequence model)
- Pseudomonas entomophila (strain DSM 28517 / CCUG 61470 / CECT 7985 / L48): pdxJ (Q1I5W1; by sequence model)
- Pseudomonas fluorescens (strain ATCC BAA-477 / NRRL B-23932 / Pf-5): pdxJ (Q4KHS8; by sequence model)
- Pseudomonas fluorescens (strain Pf0-1): pdxJ (Q3KHL6; by sequence model)
- Pseudomonas fluorescens (strain SBW25): pdxJ (C3K6Z0; by sequence model)
- Pseudomonas paraeruginosa (strain DSM 24068 / PA7) (Pseudomonas aeruginosa (strain PA7)): pdxJ (A6VAK3; by sequence model)
- Pseudomonas putida (strain ATCC 47054 / DSM 6125 / CFBP 8728 / NCIMB 11950 / KT2440): pdxJ (Q88MY2; by sequence model)
- Pseudomonas putida (strain ATCC 700007 / DSM 6899 / JCM 31910 / BCRC 17059 / LMG 24140 / F1): pdxJ (A5W8E9; by sequence model)
- Pseudomonas putida (strain GB-1): pdxJ (B0KV24; by sequence model)
- Pseudomonas putida (strain W619): pdxJ (B1J4E3; by sequence model)
- Pseudomonas savastanoi pv. phaseolicola (strain 1448A / Race 6) (Pseudomonas syringae pv. phaseolicola (strain 1448A / Race 6)): pdxJ (Q48EV6; by sequence model)
- Pseudomonas syringae pv. syringae (strain B728a): pdxJ (Q4ZPE4; by sequence model)
- Pseudomonas syringae pv. tomato (strain ATCC BAA-871 / DC3000): pdxJ (Q87XG4; by sequence model)
- Psychrobacter arcticus (strain DSM 17307 / VKM B-2377 / 273-4): pdxJ (Q4FUV3; by sequence model)
- Psychrobacter cryohalolentis (strain ATCC BAA-1226 / DSM 17306 / VKM B-2378 / K5): pdxJ (Q1QDV0; by sequence model)
- Ralstonia nicotianae (strain ATCC BAA-1114 / GMI1000) (Ralstonia solanacearum): pdxJ (Q8Y0H8; by sequence model)
- Ralstonia pickettii (strain 12J): pdxJ (B2U984; by sequence model)
- Rhizobium meliloti (strain 1021) (Ensifer meliloti) (Sinorhizobium meliloti): pdxJ (Q92NT6; by sequence model)
- Rhodopirellula baltica (strain DSM 10527 / NCIMB 13988 / SH1): pdxJ (Q7UYK5; by sequence model)
- Rhodopseudomonas palustris (strain ATCC BAA-98 / CGA009): pdxJ (Q3V7S0; by sequence model)
- Rhodopseudomonas palustris (strain BisB18): pdxJ (Q214J9; by sequence model)
- Rhodopseudomonas palustris (strain BisB5): pdxJ (Q136W2; by sequence model)
- Rhodopseudomonas palustris (strain HaA2): pdxJ (Q2IWU8; by sequence model)
- Rhodopseudomonas palustris (strain TIE-1): pdxJ (B3QJH1; by sequence model)
- Rhodospirillum rubrum (strain ATCC 11170 / ATH 1.1.1 / DSM 467 / LMG 4362 / NCIMB 8255 / S1): pdxJ (Q2RT91; by sequence model)
- Roseobacter denitrificans (strain ATCC 33942 / OCh 114) (Erythrobacter sp. (strain OCh 114)) (Roseobacter denitrificans): pdxJ (Q16AJ0; by sequence model)
- Ruegeria pomeroyi (strain ATCC 700808 / DSM 15171 / DSS-3) (Silicibacter pomeroyi): pdxJ (Q3V7J3; by sequence model)
- Salinibacter ruber (strain DSM 13855 / M31): pdxJ (Q2S0U5; by sequence model)
- Salmonella choleraesuis (strain SC-B67): pdxJ (Q57LD3; by sequence model)
- Salmonella paratyphi A (strain ATCC 9150 / SARB42): pdxJ (Q3V7K1; by sequence model)
- Salmonella typhi: pdxJ (Q8Z4K6; by sequence model)
- Salmonella typhimurium (strain LT2 / SGSC1412 / ATCC 700720): pdxJ (Q8ZN19; by sequence model)
- Shewanella oneidensis (strain ATCC 700550 / JCM 31522 / CIP 106686 / LMG 19005 / NCIMB 14063 / MR-1): pdxJ (Q8EH78; by sequence model)
- Shigella boydii serotype 4 (strain Sb227): pdxJ (Q31XS3; by sequence model)
- Shigella dysenteriae serotype 1 (strain Sd197): pdxJ (Q32CV7; by sequence model)
- Shigella sonnei (strain Ss046): pdxJ (Q3YYV2; by sequence model)
- Solidesulfovibrio magneticus (strain ATCC 700980 / DSM 13731 / RS-1) (Desulfovibrio magneticus): pdxJ (C4XGU0; by sequence model)
- Stutzerimonas stutzeri (strain A1501) (Pseudomonas stutzeri): pdxJ (A4VIX8; by sequence model)
- Sulfurihydrogenibium sp. (strain YO3AOP1): pdxJ (B2V6U1; by sequence model)
- Sulfurimonas denitrificans (strain ATCC 33889 / DSM 1251) (Thiomicrospira denitrificans (strain ATCC 33889 / DSM 1251)): pdxJ (Q30S57; by sequence model)
- Sulfurovum sp. (strain NBC37-1): pdxJ (A6QAX8; by sequence model)
- Synechococcus elongatus (strain ATCC 33912 / PCC 7942 / FACHB-805) (Anacystis nidulans R2): pdxJ (Q8KPR0; by sequence model)
- Synechococcus sp. (strain ATCC 27144 / PCC 6301 / SAUG 1402/1) (Anacystis nidulans): pdxJ (Q3V812; by sequence model)
- Synechococcus sp. (strain CC9311): pdxJ (Q0IB11; by sequence model)
- Synechococcus sp. (strain CC9605): pdxJ (Q3AJ26; by sequence model)
- Synechococcus sp. (strain CC9902): pdxJ (Q3AVH3; by sequence model)
- Synechococcus sp. (strain JA-2-3B'a(2-13)) (Cyanobacteria bacterium Yellowstone B-Prime): pdxJ (Q2JP46; by sequence model)
- Synechococcus sp. (strain JA-3-3Ab) (Cyanobacteria bacterium Yellowstone A-Prime): pdxJ (Q2JSG7; by sequence model)
- Synechococcus sp. (strain RCC307): pdxJ (A5GU97; by sequence model)
- Synechococcus sp. (strain WH7803): pdxJ (A5GLI2; by sequence model)
- Synechocystis sp. (strain ATCC 27184 / PCC 6803 / Kazusa): pdxJ (P72776; by sequence model)
- Syntrophobacter fumaroxidans (strain DSM 10017 / MPOB): pdxJ (A0LK96; by sequence model)
- Syntrophotalea carbinolica (strain DSM 2380 / NBRC 103641 / GraBd1) (Pelobacter carbinolicus): pdxJ (Q3A5V4; by sequence model)
- Thermodesulfovibrio yellowstonii (strain ATCC 51303 / DSM 11347 / YP87): pdxJ (B5YGR4; by sequence model)
- Thermosynechococcus vestitus (strain NIES-2133 / IAM M-273 / BP-1): pdxJ (Q8DKM1; by sequence model)
- Thioalkalivibrio sulfidiphilus (strain HL-EbGR7): pdxJ (B8GPL4; by sequence model)
- Thiobacillus denitrificans (strain ATCC 25259 / T1): pdxJ (Q3SH53; by sequence model)
- Trichlorobacter lovleyi (strain ATCC BAA-1151 / DSM 17278 / SZ) (Geobacter lovleyi): pdxJ (B3E693; by sequence model)
- Trichodesmium erythraeum (strain IMS101): pdxJ (Q10X41; by sequence model)
- Trichormus variabilis (strain ATCC 29413 / PCC 7937) (Anabaena variabilis): pdxJ (Q3M9L4; by sequence model)
- Vibrio cholerae serotype O1 (strain ATCC 39315 / El Tor Inaba N16961): pdxJ (Q9KPB5; by sequence model)
- Vibrio parahaemolyticus serotype O3:K6 (strain RIMD 2210633): pdxJ (Q87LP2; by sequence model)
- Vibrio vulnificus (strain CMCP6): pdxJ (Q8DC73; by sequence model)
- Vibrio vulnificus (strain YJ016): pdxJ (Q7MHP1; by sequence model)
- Wigglesworthia glossinidia brevipalpis: pdxJ (Q8D304; by sequence model)
- Wolbachia pipientis subsp. Culex pipiens (strain wPip): pdxJ (B3CLF3; by sequence model)
- Wolbachia pipientis wMel: pdxJ (Q3V8B3; by sequence model)
- Wolbachia sp. subsp. Drosophila simulans (strain wRi): pdxJ (C0R576; by sequence model)
- Wolinella succinogenes (strain ATCC 29543 / DSM 1740 / CCUG 13145 / JCM 31913 / LMG 7466 / NCTC 11488 / FDC 602W) (Vibrio succinogenes): pdxJ (Q7MAP8; by sequence model)
- Xanthobacter versatilis: pdxJ (A7IM59; by sequence model)
- Xanthomonas campestris pv. campestris (strain 8004): pdxJ (Q4V0R7; by sequence model)
- Xanthomonas campestris pv. campestris (strain ATCC 33913 / DSM 3586 / NCPPB 528 / LMG 568 / P 25): pdxJ (Q8PEG8; by sequence model)
- Xanthomonas campestris pv. campestris (strain B100): pdxJ (B0RLF1; by sequence model)
- Xanthomonas citri pv. citri (strain 306): pdxJ (Q8PRF1; by sequence model)
- Xanthomonas euvesicatoria pv. vesicatoria (strain 85-10) (Xanthomonas campestris pv. vesicatoria): pdxJ (Q3BZR9; by sequence model)
- Xanthomonas oryzae pv. oryzae (strain KACC10331 / KXO85): pdxJ (Q5H704; by sequence model)
- Xanthomonas oryzae pv. oryzae (strain MAFF 311018): pdxJ (Q2P9L0; by sequence model)
- Xanthomonas oryzae pv. oryzae (strain PXO99A): pdxJ (B2SUX4; by sequence model)
- Xylella fastidiosa (strain 9a5c): pdxJ (Q9PH84; by sequence model)
- Xylella fastidiosa (strain M12): pdxJ (B0U2A9; by sequence model)
- Xylella fastidiosa (strain M23): pdxJ (B2I669; by sequence model)
- Xylella fastidiosa (strain Temecula1 / ATCC 700964): pdxJ (Q87F88; by sequence model)
- Yersinia pestis: pdxJ (Q8ZCP4; by sequence model)
- Yersinia pseudotuberculosis serotype I (strain IP32953): pdxJ (Q3V7P0; by sequence model)
- Zymomonas mobilis subsp. mobilis (strain ATCC 31821 / ZM4 / CP4): pdxJ (Q5NLS8; by sequence model)

Literature: PMID:10225425, PMID:12686115, PMID:11286891, PMID:12206776

Enzyme classification: EC 2.6.99.2, pyridoxine 5'-phosphate synthase
Gene Ontology function: GO:0033856 pyridoxine 5'-phosphate synthase activity
Cross-references: EcoCyc PDXJ-RXN; MetaCyc PDXJ-RXN; KEGG R05838
Rhea entry RHEA:15265.
